FAD biosynthesis in Pyrococcus abyssi (strain GE5 / Orsay)

Class: Cofactor biosynthesis

Sub-pathway: FAD from FMN
Step 1 of 1: FAD synthase, gene ribL (PYRAB13170), UniProt Q9UZ37, EC 2.7.7.2
  FMN + ATP + H(+) = FAD + diphosphate [RHEA:17237]
  Cofactors: a divalent metal cation
  Function: Catalyzes the transfer of the AMP portion of ATP to flavin mononucleotide (FMN) to produce flavin adenine dinucleotide (FAD) coenzyme.
  Evidence for the pathway: by sequence model
